Nac regulon (part 2 of 6)
Escherichia coli K-12 MG1655, RegulonDB 14.5

Nac, "Nitrogen assimilation control," regulates, without a coeffector, genes involved in nitrogen metabolism under nitrogen-limiting conditions . The genes regulated by Nac are transcribed by RNA polymerase σ70. These genes are coupled to the nitrogen regulatory (Ntr) system, which is σ54 dependent, through Nac, whose transcription is activated by NtrC . Using DNA microarray analyses, it was shown that Nac could affect the expression of 25 genes . This transcriptional regulator is negatively autoregulated and is expressed under nitrogen-limiting conditions . Nac belongs to the LysR family and features a helix-turn-helix motif located close to the N terminus .

Encoded by: nac
Also called: Nac
Active forms: Nac
Regulator type: transcription factor
Targets: 556 genes (162 activated, 366 repressed, 28 both)
Site symmetry: inverted-repeat
Sequences: binding site in capitals, flanks in lower case

Regulated transcription units and genes:
- yhbX: yhbX, putative hydrolase YhbX
    activator, site ttttggcagtAATAATAAAATATGATGtttccttgcc at 394.0 from the first gene; strong evidence (automated inference based on sequence pattern discovery; high-throughput chip-seq evidence; high-throughput rna-seq evidence; chip-seq evidence used in manual assertion). PMID 28061857
- yhcC: yhcC, radical SAM family oxidoreductase YhcC
    activator, site taaaaaaatcTGACACAAGATAAGCAAAAGTGATTTATGTGATtatgcatgaa at -153.0 from the first gene; strong evidence (automated inference based on sequence pattern discovery; high-throughput chip-seq evidence; chip-exo evidence used in manual assertion; high-throughput rna-seq evidence; chip-seq evidence used in manual assertion). PMID 28061857, 36685725
- yhdV: yhdV, lipoprotein YhdV
    repressor, site ttacaattcaCATAATTTGTCATTATTcattccgcaa at -110.0 from the first gene; strong evidence (automated inference based on sequence pattern discovery; high-throughput chip-seq evidence; high-throughput rna-seq evidence; chip-seq evidence used in manual assertion). PMID 28061857
- yhfL: yhfL, DUF4223 domain-containing lipoprotein YhfL
    repressor, site atgaacagtcCATCGCTAATTATTATTggtcgggttg at -306.0 from the first gene; strong evidence (automated inference based on sequence pattern discovery; high-throughput chip-seq evidence; high-throughput rna-seq evidence; chip-seq evidence used in manual assertion). PMID 28061857
- yhhQ: yhhQ, queuosine precursor transporter
    activator, site aaactcaacgCTATAAGGCGTTGTTCTggttatcgtt at 34.0 from the first gene; strong evidence (automated inference based on sequence pattern discovery; high-throughput chip-seq evidence; high-throughput rna-seq evidence; chip-seq evidence used in manual assertion). PMID 28061857
- yhiJ: yhiJ, DUF4049 domain-containing protein YhiJ
    repressor, site ccagcaaataCATTAGACAAAAATATGggcatcatgg at -407.0 from the first gene; strong evidence (automated inference based on sequence pattern discovery; high-throughput chip-seq evidence; high-throughput rna-seq evidence; chip-seq evidence used in manual assertion). PMID 28061857
- yhjD: yhjD, putative transporter YhjD
    repressor, site tcttcgccaaCTATCTGCTTTTCTTCTggatcttctg at 730.0 from the first gene; strong evidence (automated inference based on sequence pattern discovery; high-throughput chip-seq evidence; high-throughput rna-seq evidence; chip-seq evidence used in manual assertion). PMID 28061857
- yhjE: yhjE, putative transporter YhjE
    activator, site ttagccaaaaAATAAGAAAAGATTATGcaagcaacag at -6.0 from the first gene; strong evidence (automated inference based on sequence pattern discovery; high-throughput chip-seq evidence; high-throughput rna-seq evidence; chip-seq evidence used in manual assertion). PMID 28061857
- yiaD: yiaD, PF13488 family lipoprotein YiaD
    repressor, site gatgccggacCATAAGCCTCACGAATGcgtttatgtt at -460.0 from the first gene; strong evidence (automated inference based on sequence pattern discovery; high-throughput chip-seq evidence; high-throughput rna-seq evidence; chip-seq evidence used in manual assertion). PMID 28061857
- yieH: yieH, 6-phosphogluconate phosphatase
    repressor, site gagactttttTATTGGATTTACTTATAcggcaacgat at -73.0 from the first gene; strong evidence (automated inference based on sequence pattern discovery; high-throughput chip-seq evidence; high-throughput rna-seq evidence; chip-seq evidence used in manual assertion). PMID 28061857
- yijO: yijO, putative DNA-binding transcriptional regulator YijO
    repressor, site ctacccgctgGATTGGTAACCCGTATAagaaaaacgc at -285.0 from the first gene; strong evidence (automated inference based on sequence pattern discovery; high-throughput chip-seq evidence; high-throughput rna-seq evidence; chip-seq evidence used in manual assertion). PMID 28061857
- yjaH: yjaH, DUF1481 domain-containing protein YjaH
    activator, site ataaacacatTGTAAGGATAACTTATGaacaagactc at -291.0 from the first gene; strong evidence (automated inference based on sequence pattern discovery; high-throughput chip-seq evidence; high-throughput rna-seq evidence; chip-seq evidence used in manual assertion). PMID 28061857
- yjcF: yjcF, pentapeptide repeat-containing protein YjcF
    activator, site tcttgttaatTATAAGGATATTTTATGcgctataatg at -6.0 from the first gene; strong evidence (automated inference based on sequence pattern discovery; high-throughput chip-seq evidence; high-throughput rna-seq evidence; chip-seq evidence used in manual assertion). PMID 28061857
- yjcO: yjcO, Sel1 repeat-containing protein YjcO
    repressor, site tttttttatcCATTCGAACTCTTTATActggttactc at -41.0 from the first gene; strong evidence (automated inference based on sequence pattern discovery; high-throughput chip-seq evidence; high-throughput rna-seq evidence; chip-seq evidence used in manual assertion). PMID 28061857
- yjeH: yjeH, L-methionine/branched chain amino acid exporter
    repressor, site tcatcgccgtCATAAGCGAATCTGATTgtgctaccat at -69.0 from the first gene; strong evidence (automated inference based on sequence pattern discovery; high-throughput chip-seq evidence; high-throughput rna-seq evidence; chip-seq evidence used in manual assertion). PMID 28061857
- yjeJ: yjeJ, protein YjeJ
    repressor, site ttgcccgttgCATAACCTTTAATTATTcatatgcatt at -191.0 from the first gene; strong evidence (automated inference based on sequence pattern discovery; high-throughput chip-seq evidence; high-throughput rna-seq evidence; chip-seq evidence used in manual assertion). PMID 28061857
- yjgM: yjgM, putative N-acetyltransferase YjgM
    activator, site ttaaaaaatcCATTGATATAACTTATAtatacagaca at -160.0 from the first gene; strong evidence (automated inference based on sequence pattern discovery; high-throughput chip-seq evidence; high-throughput rna-seq evidence; chip-seq evidence used in manual assertion). PMID 28061857
- yjgN: yjgN, inner membrane protein YjgN
    repressor, site tgtctgtataTATAAGTTATATCAATGgattttttaa at -33.0 from the first gene; strong evidence (automated inference based on sequence pattern discovery; high-throughput chip-seq evidence; high-throughput rna-seq evidence; chip-seq evidence used in manual assertion). PMID 28061857
- ykgL: ykgL, uncharacterized protein YkgL
    repressor, site tttttgataaGAAGAAAAAGACATTTGgtttcataag at -536.0 from the first gene; strong evidence (automated inference based on sequence pattern discovery; high-throughput chip-seq evidence; high-throughput rna-seq evidence). PMID 28061857
- ymjA: ymjA, DUF2543 domain-containing protein YmjA
    repressor, site tcacgagtgcTATCATCCGCCCTTATGcttagcgcat at -37.0 from the first gene; strong evidence (automated inference based on sequence pattern discovery; high-throughput chip-seq evidence; high-throughput rna-seq evidence; chip-seq evidence used in manual assertion). PMID 28061857
- ynfA: ynfA, putative transporter YnfA
    repressor, site tatgtcgcccTATAACTATACATGATGtcaataagag at -25.0 from the first gene; strong evidence (automated inference based on sequence pattern discovery; high-throughput chip-seq evidence; high-throughput rna-seq evidence; chip-seq evidence used in manual assertion). PMID 28061857
- yohO: yohO, UPF0387 family protein YohO
    repressor, site ctttcgttaaCATAAGGAGTGCATTATgcgcatagct at -7.0 from the first gene; strong evidence (automated inference based on sequence pattern discovery; high-throughput chip-seq evidence; high-throughput rna-seq evidence; chip-seq evidence used in manual assertion). PMID 28061857
- yqeK: yqeK, protein YqeK
    activator, site tcttcagaaaTATCCGCTATCTTTATTgacaaatcat at -381.0 from the first gene; strong evidence (automated inference based on sequence pattern discovery; high-throughput chip-seq evidence; high-throughput rna-seq evidence; chip-seq evidence used in manual assertion). PMID 28061857
- yraH: yraH, putative fimbrial protein YraH
    repressor, site catatattcaCATTAAATATGATTATGtacttgttac at -35.0 from the first gene; strong evidence (automated inference based on sequence pattern discovery; high-throughput chip-seq evidence; high-throughput rna-seq evidence; chip-seq evidence used in manual assertion). PMID 28061857
- yrhB: yrhB, putative heat shock chaperone
    activator, site ttacccgaatCATAAGATTCTGATATCttaaataaga at -212.0 from the first gene; strong evidence (automated inference based on sequence pattern discovery; high-throughput chip-seq evidence; high-throughput rna-seq evidence; chip-seq evidence used in manual assertion). PMID 28061857
- abgA: abgA, p-aminobenzoyl-glutamate hydrolase subunit A
    repressor, site atcagttagtGATAAGTAAAAACTATCgctacgtgaa at -54.0 from the first gene; strong evidence (automated inference based on sequence pattern discovery; high-throughput chip-seq evidence; high-throughput rna-seq evidence; chip-seq evidence used in manual assertion). PMID 28061857
- aceB: aceB, malate synthase A
    repressor, site ggttaacggcACCATCAGTTACACCAAtgaagcaggc at 434.0 from the first gene; strong evidence (automated inference based on sequence pattern discovery; high-throughput chip-seq evidence; high-throughput rna-seq evidence; chip-seq evidence used in manual assertion). PMID 28061857
- acrE: acrE, multidrug efflux pump membrane fusion lipoprotein AcrE
    repressor, site atgcctgtatTCATAACTATTCCTTACatcgacgaat at -117.0 from the first gene; strong evidence (automated inference based on sequence pattern discovery; high-throughput chip-seq evidence; high-throughput rna-seq evidence; chip-seq evidence used in manual assertion). PMID 28061857
- ahpC: ahpC, alkyl hydroperoxide reductase, AhpC component
    activator, site acacggaggaAGTATAGATGTCCTTGAttaacaccaa at 1.0 from the first gene; strong evidence (automated inference based on sequence pattern discovery; high-throughput chip-seq evidence; high-throughput rna-seq evidence; chip-seq evidence used in manual assertion). PMID 28061857
- alaC: alaC, glutamate—pyruvate aminotransferase AlaC
    repressor, site tggagcgagcCATTCGTGAAAGTTATCcgaaaccgaa at 499.0 from the first gene; strong evidence (automated inference based on sequence pattern discovery; high-throughput chip-seq evidence; high-throughput rna-seq evidence; chip-seq evidence used in manual assertion). PMID 28061857
- allR: allR, DNA-binding transcriptional repressor AllR
    activator, site caaccgacttGCATAAGATAAACTAATtgttcattgt at -53.0 from the first gene; strong evidence (automated inference based on sequence pattern discovery; high-throughput chip-seq evidence; chip-exo evidence used in manual assertion; high-throughput rna-seq evidence; chip-seq evidence used in manual assertion). PMID 28061857, 36685725
- amiB: amiB, N-acetylmuramoyl-L-alanine amidase B
    repressor, site cagggtaatgTCAAAAGCCCCACTTATacgctggtcg at -300.0 from the first gene; strong evidence (automated inference based on sequence pattern discovery; high-throughput chip-seq evidence; high-throughput rna-seq evidence; chip-seq evidence used in manual assertion). PMID 28061857
- amn: amn, AMP nucleosidase
    repressor, site aacgttgagcGCATTTCCTTTCTTTATggcgcttgaa at -423.0 from the first gene; strong evidence (automated inference based on sequence pattern discovery; high-throughput chip-seq evidence; high-throughput rna-seq evidence; chip-seq evidence used in manual assertion). PMID 28061857
- ampD: ampD, 1,6-anhydro-N-acetylmuramoyl-L-alanine amidase
    repressor, site agctaacgaaTCATAAGGTAGAAACATgctactctga at -54.0 from the first gene; strong evidence (automated inference based on sequence pattern discovery; high-throughput chip-seq evidence; high-throughput rna-seq evidence; chip-seq evidence used in manual assertion). PMID 28061857
- ansB: ansB, L-asparaginase 2
    repressor, site ttaagacggcATAATACTTTTTTATGCcgtttaattc at -148.0 from the first gene; strong evidence (automated inference based on sequence pattern discovery; high-throughput chip-seq evidence; high-throughput rna-seq evidence; chip-seq evidence used in manual assertion). PMID 28061857
- ansP: ansP, L-asparagine transporter
    repressor, site cttccagtggCAGTTTTGTTTCTTATGcccgtgagtt at 283.0 from the first gene; strong evidence (automated inference based on sequence pattern discovery; high-throughput chip-seq evidence; high-throughput rna-seq evidence; chip-seq evidence used in manual assertion). PMID 28061857
- araE: araE, arabinose:H+ symporter
    repressor, site ttaattatcaATTAATGAACTTTATGAattttatctg at -201.0 from the first gene; strong evidence (automated inference based on sequence pattern discovery; high-throughput chip-seq evidence; high-throughput rna-seq evidence; chip-seq evidence used in manual assertion). PMID 28061857
- araF: araF, arabinose ABC transporter periplasmic binding protein
    repressor, site ctgcgatgtgATATTGCTCTCCTATGGagaattaatt at -148.0 from the first gene; strong evidence (automated inference based on sequence pattern discovery; high-throughput chip-seq evidence; high-throughput rna-seq evidence; chip-seq evidence used in manual assertion). PMID 28061857
- argO: argO, L-arginine exporter
    activator, site cctctctcttATTAGTTTTTCTGATTGccaattaata at -90.0 from the first gene; strong evidence (automated inference based on sequence pattern discovery; high-throughput chip-seq evidence; high-throughput rna-seq evidence; chip-seq evidence used in manual assertion). PMID 28061857
- argU: argU, tRNA-Arg(UCU)
    activator, site acgggttcggAGATAATCGATGGTTATgcgataatca at -368.0 from the first gene; strong evidence (automated inference based on sequence pattern discovery; high-throughput chip-seq evidence; high-throughput rna-seq evidence; chip-seq evidence used in manual assertion). PMID 28061857
- aroD: aroD, 3-dehydroquinate dehydratase
    repressor, site tgtataacccGCATATGACGAAGTTATtgcagcaggc at -182.0 from the first gene; strong evidence (automated inference based on sequence pattern discovery; high-throughput chip-seq evidence; high-throughput rna-seq evidence; chip-seq evidence used in manual assertion). PMID 28061857
- aroE: aroE, shikimate dehydrogenase
    repressor, site acaggggtaaCATAATGGAAACCTATGctgtttttgg at 4.0 from the first gene; strong evidence (automated inference based on sequence pattern discovery; high-throughput chip-seq evidence; high-throughput rna-seq evidence; chip-seq evidence used in manual assertion). PMID 28061857
- aroF: aroF, 3-deoxy-7-phosphoheptulonate synthase, Tyr-sensitive
    repressor, site cgctaaatgcATCGTCATCTTTTATGGcgctgcccga at -354.0 from the first gene; strong evidence (automated inference based on sequence pattern discovery; high-throughput chip-seq evidence; high-throughput rna-seq evidence; chip-seq evidence used in manual assertion). PMID 28061857
- asnA: asnA, asparagine synthetase A
    repressor, site tccataggatTTTCTTATGCGGATTgatgattcat at -139.0 from the first gene; strong evidence (automated inference based on sequence pattern discovery; high-throughput chip-seq evidence; a person inferred or reviewed a computer inference of sequence function based on similarity to a consensus sequence.; high-throughput rna-seq evidence; gene expression analysis; chip-seq evidence used in manual assertion). PMID 28061857, 11814655
- asnT: asnT, tRNA-Asn(GUU)
    repressor, site aactggttggATATACAAGATTCTTTTgatgcttctg at -493.0 from the first gene; strong evidence (automated inference based on sequence pattern discovery; high-throughput chip-seq evidence; gene expression analysis; high-throughput rna-seq evidence; chip-seq evidence used in manual assertion). PMID 28061857
- asnV: asnV, tRNA-Asn(GUU)
    repressor, site ttcccctgccCTATAAAAGGAGGGTATgcaccacgat at -146.0 from the first gene; strong evidence (automated inference based on sequence pattern discovery; high-throughput chip-seq evidence; high-throughput rna-seq evidence; chip-seq evidence used in manual assertion). PMID 28061857
- bfd: bfd, bacterioferritin-associated ferredoxin
    repressor, site tcgttccagcAATTAAAAAAATTTATTccggtcggca at 90.0 from the first gene; strong evidence (automated inference based on sequence pattern discovery; high-throughput chip-seq evidence; high-throughput rna-seq evidence; chip-seq evidence used in manual assertion). PMID 28061857
- bfr: bfr, bacterioferritin
    activator, site tcgttccagcAATTAAAAAAATTTATTccggtcggca at -176.0 from the first gene; strong evidence (automated inference based on sequence pattern discovery; high-throughput chip-seq evidence; high-throughput rna-seq evidence; chip-seq evidence used in manual assertion). PMID 28061857
- bglB: bglB, 6-phospho-β-glucosidase B
    repressor, site tcgctaccaaCATAAAGTGGCGTTATGgctgacgttt at 491.0 from the first gene; strong evidence (automated inference based on sequence pattern discovery; high-throughput chip-seq evidence; high-throughput rna-seq evidence; chip-seq evidence used in manual assertion). PMID 28061857
- bglH: bglH, carbohydrate-specific outer membrane porin
    repressor, site tctttgcaccATAAAGGGATATTATGTttagacgaaa at -5.0 from the first gene; strong evidence (automated inference based on sequence pattern discovery; high-throughput chip-seq evidence; high-throughput rna-seq evidence; chip-seq evidence used in manual assertion). PMID 28061857
- bglX: bglX, putative periplasmic glycoside hydrolase
    activator, site aagaaaaatcCATATGAAATGGCTATGttcagtagga at 5.0 from the first gene; strong evidence (automated inference based on sequence pattern discovery; high-throughput chip-seq evidence; high-throughput rna-seq evidence; chip-seq evidence used in manual assertion). PMID 28061857
- bisC: bisC, biotin sulfoxide reductase
    activator, site aacataaacgCATTCGTGAGGCTTATGgtccggcatc at 307.0 from the first gene; strong evidence (automated inference based on sequence pattern discovery; high-throughput chip-seq evidence; high-throughput rna-seq evidence; chip-seq evidence used in manual assertion). PMID 28061857
- blc: blc, outer membrane lipocalin protein
    repressor, site gcctgaatgtCATTAATAAAGGCTATAaccctgacag at 229.0 from the first gene; strong evidence (automated inference based on sequence pattern discovery; high-throughput chip-seq evidence; high-throughput rna-seq evidence; chip-seq evidence used in manual assertion). PMID 28061857
- borD: borD, DLP12 prophage; prophage lipoprotein BorD
    repressor, site ccctgtgtgcATCGTTTTTAATTATTCccggacactc at -202.0 from the first gene; strong evidence (automated inference based on sequence pattern discovery; high-throughput chip-seq evidence; chip-exo evidence used in manual assertion; high-throughput rna-seq evidence; chip-seq evidence used in manual assertion). PMID 28061857, 36685725
    activator, site ccctgtgtgcATCGTTTTTAATTATTCccggacactc at -202.0 from the first gene; strong evidence (automated inference based on sequence pattern discovery; high-throughput chip-seq evidence; chip-exo evidence used in manual assertion; high-throughput rna-seq evidence; chip-seq evidence used in manual assertion). PMID 28061857, 36685725
- bssS: bssS, regulator of biofilm formation
    activator, site aaattcggtgAATACCCTTACTTATTGgtatactgaa at -87.0 from the first gene; strong evidence (automated inference based on sequence pattern discovery; high-throughput chip-seq evidence; high-throughput rna-seq evidence; chip-seq evidence used in manual assertion). PMID 28061857
- caiF: caiF, DNA-binding transcriptional activator CaiF
    repressor, site atcgaataacTAATACGGTTCTCTGATgaggaccgtt at -205.0 from the first gene; strong evidence (automated inference based on sequence pattern discovery; high-throughput chip-seq evidence; high-throughput rna-seq evidence; chip-seq evidence used in manual assertion). PMID 28061857
- cbrB: cbrB, putative inner membrane protein
    repressor, site ggtgataataCATCCAATTTTTCTCTTattgtcgata at 137.0 from the first gene; strong evidence (automated inference based on sequence pattern discovery; high-throughput chip-seq evidence; high-throughput rna-seq evidence; chip-seq evidence used in manual assertion). PMID 28061857
- ccmA: ccmA, cytochrome c maturation protein A
    repressor, site cgacagctacCATCAAAACCTGTTATGgataggccat at 230.0 from the first gene; strong evidence (automated inference based on sequence pattern discovery; high-throughput chip-seq evidence; high-throughput rna-seq evidence; chip-seq evidence used in manual assertion). PMID 28061857
- ccmB: ccmB, cytochrome c maturation protein B
    repressor, site cgacagctacCATCAAAACCTGTTATGgataggccat at -390.0 from the first gene; strong evidence (automated inference based on sequence pattern discovery; high-throughput chip-seq evidence; high-throughput rna-seq evidence; chip-seq evidence used in manual assertion). PMID 28061857
- ccmH: ccmH, holocytochrome c synthase CcmH component
    repressor, site atggcgcgccAGAAACGTTTCTTATTGacggcaacgg at -115.0 from the first gene; strong evidence (automated inference based on sequence pattern discovery; high-throughput chip-seq evidence; high-throughput rna-seq evidence; chip-seq evidence used in manual assertion). PMID 28061857
- cdaR: cdaR, DNA-binding transcriptional activator CdaR
    repressor, site ctaagccgtgCATAACGGAGGACTTATggctggctgg at -7.0 from the first gene; strong evidence (automated inference based on sequence pattern discovery; high-throughput chip-seq evidence; chip-exo evidence used in manual assertion; high-throughput rna-seq evidence; chip-seq evidence used in manual assertion). PMID 28061857, 36685725
- cfa: cfa, cyclopropane fatty acyl phospholipid synthase
    repressor, site cgctcatagcGAATCACACTGATCTATatcgatatac at -294.0 from the first gene; strong evidence (automated inference based on sequence pattern discovery; high-throughput chip-seq evidence; high-throughput rna-seq evidence; chip-seq evidence used in manual assertion). PMID 28061857
- cheA: cheA, chemotaxis protein CheA(S)|chemotaxis protein CheA
    activator, site tgagcatggaTATAAGCGATTTTTATCagacattttt at 19.0 from the first gene; strong evidence (automated inference based on sequence pattern discovery; high-throughput chip-seq evidence; high-throughput rna-seq evidence; chip-seq evidence used in manual assertion). PMID 28061857
- cho: cho, excinuclease Cho
    repressor, site ctggaaaaagTAATAATTTGCACATATtggattgtgc at -224.0 from the first gene; strong evidence (automated inference based on sequence pattern discovery; high-throughput chip-seq evidence; high-throughput rna-seq evidence; chip-seq evidence used in manual assertion). PMID 28061857
- chpS: chpS, ChpS antitoxin of the ChpB-ChpS toxin-antitoxin system
    repressor, site gagacgactcGCATTCTGTTTTGTAATtccctcacct at -153.0 from the first gene; strong evidence (automated inference based on sequence pattern discovery; high-throughput chip-seq evidence; high-throughput rna-seq evidence; chip-seq evidence used in manual assertion). PMID 28061857
- cmtA: cmtA, mannitol-specific PTS enzyme IICB component CmtA
    activator, site gtgggttggtCATAAAATATGTCGATAaggcactgga at 340.0 from the first gene; strong evidence (automated inference based on sequence pattern discovery; high-throughput chip-seq evidence; high-throughput rna-seq evidence; chip-seq evidence used in manual assertion). PMID 28061857
- cmtB: cmtB, mannitol-specific PTS enzyme IIA component CmtB
    activator, site tcagaaaaacAATTAGCGGACATTATCagccgcggat at 423.0 from the first gene; strong evidence (automated inference based on sequence pattern discovery; high-throughput chip-seq evidence; high-throughput rna-seq evidence; chip-seq evidence used in manual assertion). PMID 28061857
- cobT: cobT, nicotinate-nucleotide—dimethylbenzimidazole phosphoribosyltransferase
    repressor, site caatgtgttcATTGGCAAAATTGATGGgcgacaaacc at -231.0 from the first gene; strong evidence (automated inference based on sequence pattern discovery; high-throughput chip-seq evidence; high-throughput rna-seq evidence; chip-seq evidence used in manual assertion). PMID 28061857
- cobU: cobU, cobinamide-P guanylyltransferase / cobinamide kinase
    repressor, site ccgtaatgccATCTTATTTCGTAATGGattgagaatg at -139.0 from the first gene; strong evidence (automated inference based on sequence pattern discovery; high-throughput chip-seq evidence; high-throughput rna-seq evidence; chip-seq evidence used in manual assertion). PMID 28061857
- cpdB: cpdB, 2',3'-cyclic-nucleotide 2'-phosphodiesterase/3'-nucleotidase
    repressor, site ttcactgttcTATAAGTAAGACGTTTAttctcccttt at -54.0 from the first gene; strong evidence (automated inference based on sequence pattern discovery; high-throughput chip-seq evidence; high-throughput rna-seq evidence; chip-seq evidence used in manual assertion). PMID 28061857
- glaH: glaH, glutarate dioxygenase GlaH
    repressor, site cttttgatcaCAATAAGAAAACAATATgtcgcttttg at -112.0 from the first gene; strong evidence (automated inference based on sequence pattern discovery; high-throughput chip-seq evidence; chip-exo evidence used in manual assertion; high-throughput rna-seq evidence; chip-seq evidence used in manual assertion). PMID 28061857, 36685725
- csiE: csiE, stationary phase-inducible protein CsiE
    repressor, site ttagctattcTTATCAATTATGCTTATgggagatcta at -22.0 from the first gene; strong evidence (automated inference based on sequence pattern discovery; high-throughput chip-seq evidence; high-throughput rna-seq evidence; chip-seq evidence used in manual assertion). PMID 28061857
- cycA: cycA, D-serine/alanine/glycine:H+symporter
    activator, site cataaaattaACATTAGATCTAAATCTtagtattcat at -131.0 from the first gene; strong evidence (automated inference based on sequence pattern discovery; high-throughput chip-seq evidence; high-throughput rna-seq evidence; chip-seq evidence used in manual assertion). PMID 28061857
- cydA: cydA, cytochrome bd-I subunit 1
    activator, site atttatcaatGTATAAGTCTTGGAAATgggcatcaaa at -325.0 from the first gene; strong evidence (automated inference based on sequence pattern discovery; high-throughput chip-seq evidence; chip-exo evidence used in manual assertion; high-throughput rna-seq evidence; chip-seq evidence used in manual assertion). PMID 28061857, 36685725
    repressor, site atttatcaatGTATAAGTCTTGGAAATgggcatcaaa at -325.0 from the first gene; strong evidence (automated inference based on sequence pattern discovery; high-throughput chip-seq evidence; chip-exo evidence used in manual assertion; high-throughput rna-seq evidence; chip-seq evidence used in manual assertion). PMID 28061857, 36685725
- cynR: cynR, DNA-binding transcriptional dual regulator CynR
    repressor, site gatgagttccATTGGATTTACTTATAGgttgcgaatg at -16.0 from the first gene; strong evidence (automated inference based on sequence pattern discovery; high-throughput chip-seq evidence; chip-exo evidence used in manual assertion; a person inferred or reviewed a computer inference of sequence function based on similarity to a consensus sequence.; high-throughput rna-seq evidence; chip-seq evidence used in manual assertion). PMID 28061857, 36685725
- cynT: cynT, carbonic anhydrase 1
    repressor, site cattcgcaacCTATAAGTAAATCCAATggaactcatc at -93.0 from the first gene; strong evidence (automated inference based on sequence pattern discovery; high-throughput chip-seq evidence; chip-exo evidence used in manual assertion; a person inferred or reviewed a computer inference of sequence function based on similarity to a consensus sequence.; high-throughput rna-seq evidence; chip-seq evidence used in manual assertion). PMID 28061857, 36685725
- cysJ: cysJ, sulfite reductase, flavoprotein subunit
    repressor, site atttgtttttCATTAGGTTGGTTAATCtattttgttg at -179.0 from the first gene; strong evidence (automated inference based on sequence pattern discovery; high-throughput chip-seq evidence; high-throughput rna-seq evidence; chip-seq evidence used in manual assertion). PMID 28061857
- cysS: cysS, cysteine—tRNA ligase
    repressor, site acaactgatcGCCAAAGGTCACGCTTAtgtggcggac at 395.0 from the first gene; strong evidence (automated inference based on sequence pattern discovery; high-throughput chip-seq evidence; high-throughput rna-seq evidence; chip-seq evidence used in manual assertion). PMID 28061857
- dadA: dadA, D-amino acid dehydrogenase
    activator, site agccagctcaCCATAAAAAAGCCGCATgttgaataat at -91.0 from the first gene; strong evidence (automated inference based on sequence pattern discovery; high-throughput chip-seq evidence; high-throughput rna-seq evidence; chip-seq evidence used in manual assertion). PMID 28061857
- dapB: dapB, 4-hydroxy-tetrahydrodipicolinate reductase
    repressor, site attcatcgacTCATGCCTTTCACTGATatccctccct at -121.0 from the first gene; strong evidence (automated inference based on sequence pattern discovery; high-throughput chip-seq evidence; high-throughput rna-seq evidence; chip-seq evidence used in manual assertion). PMID 28061857
- dcm: dcm, DNA-cytosine methyltransferase
    repressor, site agagttcgccCATCTGCAAACGTTATTacccaaacca at 215.0 from the first gene; strong evidence (automated inference based on sequence pattern discovery; high-throughput chip-seq evidence; high-throughput rna-seq evidence; chip-seq evidence used in manual assertion). PMID 28061857
- dcyD: dcyD, D-cysteine desulfhydrase
    activator, site aacaacacacATCGGAGGCTGTTATGCcactgcataa at -5.0 from the first gene; strong evidence (automated inference based on sequence pattern discovery; high-throughput chip-seq evidence; high-throughput rna-seq evidence; chip-seq evidence used in manual assertion). PMID 28061857
- ddpC: ddpC, putative D,D-dipeptide ABC transporter membrane subunit DdpC
    repressor, site cggctggtatATCGTTTTATGTTATGCgctacccaat at -267.0 from the first gene; strong evidence (automated inference based on sequence pattern discovery; high-throughput chip-seq evidence; high-throughput rna-seq evidence; chip-seq evidence used in manual assertion). PMID 28061857
- dhaK: dhaK, dihydroxyacetone kinase subunit K
    repressor, site actatgaaacATAATTTGGGCTAATTTtcttttccct at -109.0 from the first gene; strong evidence (automated inference based on sequence pattern discovery; high-throughput chip-seq evidence; high-throughput rna-seq evidence; chip-seq evidence used in manual assertion). PMID 28061857
- dhaR: dhaR, DNA-binding transcriptional dual regulator DhaR
    activator, site agggaaaagaAAATTAGCCCAAATTATgtttcatagt at -119.0 from the first gene; strong evidence (automated inference based on sequence pattern discovery; high-throughput chip-seq evidence; high-throughput rna-seq evidence; chip-seq evidence used in manual assertion). PMID 28061857
- dinJ: dinJ, antitoxin/DNA-binding transcriptional repressor DinJ
    repressor, site gatatgaataAATTGAAATATCTTATGacgcttctta at 353.0 from the first gene; strong evidence (automated inference based on sequence pattern discovery; high-throughput chip-seq evidence; high-throughput rna-seq evidence; chip-seq evidence used in manual assertion). PMID 28061857
- dkgA: dkgA, methylglyoxal reductase DkgA
    repressor, site gtgagttcatATAAAGGAGGAACGTATggctaatcca at -7.0 from the first gene; strong evidence (automated inference based on sequence pattern discovery; high-throughput chip-seq evidence; high-throughput rna-seq evidence; chip-seq evidence used in manual assertion). PMID 28061857
- dnaA: dnaA, chromosomal replication initiator protein DnaA
    repressor, site gtctatggtcATTAAATTTTCCAATATgcggcgtaaa at -290.0 from the first gene; strong evidence (automated inference based on sequence pattern discovery; high-throughput chip-seq evidence; high-throughput rna-seq evidence; chip-seq evidence used in manual assertion). PMID 28061857
- dppA: dppA, dipeptide ABC transporter periplasmic binding protein
    repressor, site gacagaaaccATTGTCTTTTTTTATATttgcttaaat at -487.0 from the first gene; strong evidence (automated inference based on sequence pattern discovery; high-throughput chip-seq evidence; chip-exo evidence used in manual assertion; high-throughput rna-seq evidence; chip-seq evidence used in manual assertion). PMID 28061857, 36685725
- dsbA: dsbA, thiol:disulfide oxidoreductase DsbA
    repressor, site caactggaaaCTATTATTGAAGCTTATgaagaattta at -256.0 from the first gene; strong evidence (automated inference based on sequence pattern discovery; high-throughput chip-seq evidence; high-throughput rna-seq evidence; chip-seq evidence used in manual assertion). PMID 28061857
- dsbG: dsbG, protein sulfenic acid reductase and chaperone DsbG
    activator, site ttggtgttaaTCAAGGACATCTATACTtcctccgtgt at -373.0 from the first gene; strong evidence (automated inference based on sequence pattern discovery; high-throughput chip-seq evidence; high-throughput rna-seq evidence; chip-seq evidence used in manual assertion). PMID 28061857
- ecnA: ecnA, entericidin A lipoprotein, antidote to entericidin B
    repressor, site ataacattacCTAAAAGGAAGACGTTAtggtgaagaa at 228.0 from the first gene; strong evidence (automated inference based on sequence pattern discovery; high-throughput chip-seq evidence; high-throughput rna-seq evidence; chip-seq evidence used in manual assertion). PMID 28061857
- ecnB: ecnB, bacteriolytic entericidin B lipoprotein
    repressor, site ataacattacCTAAAAGGAAGACGTTAtggtgaagaa at -8.0 from the first gene; strong evidence (automated inference based on sequence pattern discovery; high-throughput chip-seq evidence; high-throughput rna-seq evidence; chip-seq evidence used in manual assertion). PMID 28061857
